hematide
organism not stated, Comparative Toxicogenomics Database, MeSH C514771

Interactions in context:
- hematide analog binds to and results in increased activity of EPOR protein (PMID 23911802)
